Pathway figure: Signal transducer and activator of transcription tyrosine kinase domain c-Kit in cancer cell.Notes: The Ras-Erk pathway, PI3K/AKT pathway, and Src-signaling pathway have been demonstrated in this schematic picture
Paper: Receptor tyrosine kinase (c-Kit) inhibitors: a potential therapeutic target in cancer cells. Maryam Abbaspour Babaei, et al. Drug Des Devel Ther. 2016;10:2443-2459. PMC4975146, F3
Possible Homo sapiens genes, matched automatically to the figure's text: PTEN, SRC, PDK1, GRB2, CCND1, BCL2, SOCS1, SOCS2, SOCS3

Caption: Signal transducer and activator of transcription tyrosine kinase domain c-Kit in cancer cell.Notes: The Ras-Erk pathway, PI3K/AKT pathway, and Src-signaling pathway have been demonstrated in this schematic picture. Although each of the signaling pathways goes through different ways and has different effects on cell function, the result of all of three pathways is inhibition of the cell apoptosis, resulting in tumorogenesis in different ways, such as inducing of cell proliferation, growth progression, or migration. Moreover, the mechanisms of c-Kit inhibitor drugs have been shown. Each group of c-Kit inhibitor drugs block different targets, which have been highlighted in red.
